PD-1 signaling

Organism: Homo sapiens
Source: Reactome R-HSA-389948

Programmed cell death protein 1 (PD-1) is a crucial inhibitory receptor that regulates T cell receptor (TCR) signaling and plays a vital role in maintaining immune homeostasis. PD-1 exerts its suppressive effects both directly, by inhibiting early activation events that are otherwise enhanced by co-stimulatory signals like CD28, and indirectly, by reducing interleukin-2 (IL-2) production, which is essential for T cell proliferation and survival. Upon ligation, PD-1 inhibits the expression of key survival and differentiation factors, such as Bcl-xL, and downregulates transcription factors that are central to effector T cell function, including GATA-3, T-bet, and Eomes. Mechanistically, PD-1 recruits the tyrosine phosphatases SHP-1 and SHP-2 to the immune synapse, leading to the dephosphorylation of critical signaling molecules like the CD3-zeta chain, PI3K, and AKT, thereby attenuating TCR signaling and inhibiting T cell activation and function (Keir et al. 2008).
Evidence (PubMed): 18759926, 18173375

Parent pathway: Costimulation by the CD28 family
Sub-pathways:
- Regulation of PD-L1(CD274) expression

Steps, following the curated links (steps without a link are placed after those that make their inputs):

Reaction 1: PDCD1 binds PDCD1 inhibitors
Equation: PDCD1 inhibitors [extracellular region] + PDCD1 [plasma membrane] => PDCD1:PDCD1 inhibitors [plasma membrane]
Programmed cell death protein 1 (PDCD1, PD-1) is an immune checkpoint protein that guards against autoimmunity. It is a cell-surface protein expressed on T cells and pro-B cells. PDCD1 inhibitors are a group of checkpoint inhibitor drugs that block the activity of PDCD1 present on the surface of these cells. They are mainly used in the treatment of various cancers.
Cemiplimab (Libtayo, REGN-2810) is the first FDA approval of a drug specifically for the treatment of advanced cutaneous squamous cell carcinoma (CSCC) (Burova et al. 2017, Migden et al. 2018). Nivolumab (Opdivo) is a fully human IgG4 antibody targeting the immune checkpoint programmed death receptor 1 (PD1) (Tan et al. 2017) indicated for many cancers (Yaghoubi et al. 2019). Camrelizumab (SHR-1210) is a fully human anti-programmed cell death 1 (PD1) monoclonal antibody being developed as an immuno-oncology therapeutic (Markham & Keam 2019).
Clinical efficacy of camrelizumab plus thymosin in patients with COVID-19 is evaluated in clinical trial NCT04268537.
Where:
  PDCD1 inhibitors = any of REGN2810 (10090), MDX-1106 (7335), camrelizumab (9758)
  PDCD1:PDCD1 inhibitors = complex of PDCD1 inhibitors, PDCD1
Evidence (PubMed): 31313098, 28265006, 29863979, 28165004, 21154117, 23302904, 30522017

Reaction 2: PD-1 binds B7DC and B7H1
Equation: B7-DC,B7-H1 + PDCD1 => PDCD1:B7-DC,B7-H1
Compartment: plasma membrane
Inhibitors (-): PDCD1:PDCD1 inhibitors
Programmed cell death protein 1 (PD-1, also known as PDCD1) binds to its ligands, PD-L1 (B7-H1, also known as CD274) and PD-L2 (B7-DC, also known as PDCD1LG2 or CD273), to exert its inhibitory effects on T cell activation and immune response. PD-1 displays different affinities for these ligands, with the PD-1:PD-L2 interaction exhibiting a 2- to 6-fold higher affinity compared to the PD-1:PD-L1 interaction, along with distinct association and dissociation kinetics. This binding primarily occurs at the immune synapse, where PD-1 engagement with its ligands leads to the recruitment of phosphatases SHP-1 (PTPN6) and SHP-2 (PTPN11). These phosphatases dephosphorylate key signaling molecules in the T cell receptor (TCR) pathway, resulting in reduced T cell proliferation, cytokine production, and overall immune response. The interaction of PD-1 with its ligands is crucial for maintaining immune tolerance and preventing autoimmunity, as well as contributing to immune evasion in cancer (Youngnak et al. 2003, Pentcheva-Hoang et al. 2007).
Where:
  B7-DC,B7-H1 = any of PDCD1LG2, CD274
  PDCD1:B7-DC,B7-H1 = complex of B7-DC,B7-H1, PDCD1
Evidence (PubMed): 17968013, 12893276
Leads to: step 3

Reaction 3: Phosphorylation of PD-1
Equation: LCK, CSK [cytosol] + PDCD1:B7-DC,B7-H1 [plasma membrane] + 2 ATP [cytosol] => 2 ADP [cytosol] + p-Y223,248-PDCD1:B7-DC,B7-H1 [plasma membrane]
Catalysed by: LCK, CSK [cytosol], protein tyrosine kinase activity (EC 2.7.10.2)
The cytoplasmic domain of PD-1 features two critical tyrosine-based motifs: the Immunoreceptor Tyrosine-based Inhibitory Motif (ITIM) and the Immunoreceptor Tyrosine-based Switch Motif (ITSM). Upon engagement with its ligands, PD-L1 (B7-H1) and PD-L2 (B7-DC), PD-1 becomes phosphorylated at tyrosine residues 223 and 248 within these motifs. This phosphorylation is catalyzed by kinases such as Lck and Csk, which bind to these motifs and are likely involved in initiating and regulating the phosphorylation of PD-1. These phosphorylation events are crucial for recruiting downstream signaling molecules that mediate PD-1’s inhibitory effects on T cell activation and immune response (Sheppard et al. 2004).
Where:
  LCK, CSK = any of CSK, LCK
  p-Y223,248-PDCD1:B7-DC,B7-H1 = complex of LCK, CSK, B7-DC,B7-H1, p-Y223,Y248-PDCD1
  p-Y223,Y248-PDCD1: with O4'-phospho-L-tyrosine at 223, O4'-phospho-L-tyrosine at 248
Evidence (PubMed): 12947224, 15358536, 18759926, 18173375
Leads to: step 4

Reaction 4: Interaction of SHP-1 or SHP-2 with phospho PD-1
Equation: p-Y223,248-PDCD1:B7-DC,B7-H1 [plasma membrane] + SHP1,SHP2 [cytosol] => PTPN6,PTPN11:p-Y223,248-PDCD1:B7-DC,B7-H1 [plasma membrane]
Once phosphorylated, SH2-domain-containing tyrosine phosphatases SHP-1 and SHP-2 bind to the Immunoreceptor Tyrosine-based Inhibitory Motif (ITIM) and the Immunoreceptor Tyrosine-based Switch Motif (ITSM) of PD-1. This interaction is crucial for PD-1's inhibitory signaling pathway. Both phosphatases play significant roles in modulating T cell responses by dephosphorylating key signaling molecules involved in T cell activation. SHP-2, in particular, contributes to the attenuation of T cell receptor (TCR) signaling by dephosphorylating molecules such as CD3-zeta and PI3K, leading to reduced activation and proliferation of T cells (Chemnitz 1 et al. 2004).
Where:
  SHP1,SHP2 = any of PTPN6, PTPN11
  PTPN6,PTPN11:p-Y223,248-PDCD1:B7-DC,B7-H1 = complex of p-Y223,248-PDCD1:B7-DC,B7-H1, SHP1,SHP2
Evidence (PubMed): 15240681, 18759926, 18173375
Leads to: step 5

Reaction 5: Dephosphorylation of CD3-zeta by PD-1 bound phosphatases
Equation: Antigen-bearing MHC Class II: TCR with phosphorylated ITAMs:CD4 [plasma membrane] => Antigen-bearing MHC Class II: TCR with dephosphorylated CD3 zeta chain:CD4 [plasma membrane] + 12 PPi [cytosol]
Catalysed by: PTPN6,PTPN11:p-Y223,248-PDCD1:B7-DC,B7-H1 [plasma membrane], protein tyrosine phosphatase activity (active unit: SHP1,SHP2) (EC 3.1.3.48)
PD-1 delivers inhibitory signals and downregulates antigen receptor signaling through the direct dephosphorylation of signaling intermediates. The phosphatases SHP-1 and SHP-2 play key roles in this process by dephosphorylating CD3ζ, which is a crucial component of the T cell receptor complex. This dephosphorylation inhibits the phosphorylation of downstream signaling molecules, including ZAP-70 and PKCθ, leading to impaired T cell activation and function. By regulating these signaling pathways, PD-1 helps maintain immune tolerance and modulate the immune response (Chemnitz 1 et al. 2004).
Where:
  Antigen-bearing MHC Class II: TCR with phosphorylated ITAMs:CD4 = complex of CD4, p-Y394-LCK, MHC Class II bearing antigen peptide, T-cell receptor complex with phosphorylated ITAMs
  p-Y394-LCK: with O4'-phospho-L-tyrosine at 394
  MHC Class II bearing antigen peptide = complex of MHC class II alpha/beta dimer, MHC class II epitopes
  MHC class II alpha/beta dimer = complex of HLA II beta chain, HLA II alpha chain
  HLA II beta chain = any of HLA-DPB1, HLA-DQB (HLA-DQB1), HLA-DQB2, HLA-DRB4, HLA-DRB5, HLA class II histocompatibility antigen, DRB1-15 beta chain (HLA-DRB1), HLA-DRB3
  HLA II alpha chain = any of HLA-DPA1, HLA-DQA2, HLA-DQA1, HLA-DRA
  T-cell receptor complex with phosphorylated ITAMs = complex of T-cell receptor, p-6Y-CD247 dimer, CD3 epsilon: CD3 gamma with phosphorylated ITAM, CD3 epsilon: CD3 delta with phosphorylated ITAMs
  T-cell receptor = complex of TCR chain beta, TCR chain alpha
  TCR chain beta = any of TRBC1, TCRB (TRBV7-9), TRBV12-3
  TCR chain alpha = any of TRAC, TCRA (TRAV29DV5), T-cell receptor alpha chain V region PY14 precursor (TRAV8-4), TRAV19
  p-6Y-CD247 dimer = complex of 2 p-6Y-CD247
  p-6Y-CD247: with O4'-phospho-L-tyrosine at 72, O4'-phospho-L-tyrosine at 83, O4'-phospho-L-tyrosine at 111, O4'-phospho-L-tyrosine at 123, O4'-phospho-L-tyrosine at 142, O4'-phospho-L-tyrosine at 153
  CD3 epsilon: CD3 gamma with phosphorylated ITAM = complex of p-Y188,Y199-CD3E, p-Y160,Y171-CD3G
  p-Y188,Y199-CD3E: with O4'-phospho-L-tyrosine at 188, O4'-phospho-L-tyrosine at 199
  p-Y160,Y171-CD3G: with O4'-phospho-L-tyrosine at 160, O4'-phospho-L-tyrosine at 171
  CD3 epsilon: CD3 delta with phosphorylated ITAMs = complex of p-Y188,Y199-CD3E, p-Y149,Y160-CD3D
  p-Y149,Y160-CD3D: with O4'-phospho-L-tyrosine at 149, O4'-phospho-L-tyrosine at 160
  Antigen-bearing MHC Class II: TCR with dephosphorylated CD3 zeta chain:CD4 = complex of CD4, p-Y394-LCK, MHC Class II bearing antigen peptide, T-cell receptor complex with dephosphorylated CD3 zeta chain
  T-cell receptor complex with dephosphorylated CD3 zeta chain = complex of T-cell receptor, CD3 epsilon: CD3 gamma with phosphorylated ITAM, 2 CD247-1, CD3 epsilon: CD3 delta with phosphorylated ITAMs
Evidence (PubMed): 12947224, 15240681, 15358536, 18759926, 18173375
Follows, from another pathway: Phosphorylation of ITAM motifs in CD3 complexes (in Phosphorylation of CD3 and TCR zeta chains)

Genes (sub-pathways included) (208): 10090, 7335, 9758, ADRM1, AGO1, AGO2, AGO3, AGO4, ASH2L, ATF3, B3GNT3, BRD4, BTRC, CCND1, CD247, CD274, CD3D, CD3E, CD3G, CD4, CDK4, COPS5, CREBBP, CSK, CSNK2A1, CSNK2A2, CSNK2B, CTNNB1, CUL1, CUL3, DAD1, DDOST, DERL1, DERL2, DERL3, DPY30, EED, EP300, EPAS1, ERLEC1, ERLIN1, ERLIN2, EZH2, FOS, FOSB, GSK3B, H2AB1, H2AC14, H2AC18, H2AC20, H2AC4, H2AC6, H2AC7, H2AJ, H2AX, H2AZ2, H2BC1, H2BC11, H2BC12, H2BC12L, H2BC13, H2BC14, H2BC15, H2BC17, H2BC21, H2BC26, H2BC3, H2BC4, H2BC5, H2BC9, H3-3A, H3C1, H3C15, H4C1, HIF1A, HLA-DPA1, HLA-DPB1, HLA-DQA1, HLA-DQA2, HLA-DQB1, HLA-DQB2, HLA-DRA, HLA-DRB1, HLA-DRB3, HLA-DRB4, HLA-DRB5, IRF1, JAK1, JUN, JUND, KMT2A, KMT2C, LCK, LEF1, MAGT1, MIB2, MIR138-1, MIR140, MIR142, MIR148A, MIR152, MIR200B, MIR200C, MIR340, MIR34A, MIR34B, MIR34C, MIR424, MIR429, MIR93, MIRLET7A1, MOV10, MYC, MYCN, NEK2, NFE2L2, NFKB1, NFKB2, OS9, OST4, OSTC, PDCD1, PDCD1LG2, PRKAA1, PRKAA2, PRKAB1, PRKAB2, PRKAG1, PRKAG2, PRKAG3, PSMA1, PSMA2, PSMA3, PSMA4, PSMA5, PSMA6, PSMA7, PSMB1, PSMB2, PSMB3, PSMB4, PSMB5, PSMB6, PSMB7, PSMC1, PSMC2, PSMC3, PSMC4, PSMC5, PSMC6, PSMD1, PSMD11, PSMD12, PSMD13, PSMD14, PSMD2, PSMD3, PSMD6, PSMD7, PSMD8, PTPN11, PTPN6, RBBP4, RBBP5, RBBP7, RBX1, RELA, RNF185, RNF5, RPN1, RPN2, RPS27A, SEL1L, SEM1, SKP1, SPOP, STAT1, STAT3, STT3A, STT3B, SUZ12, TCF7, TCF7L1, TCF7L2, TEAD1, TEAD2, TEAD3, TEAD4, TMEM258, TNRC6A, TNRC6B, TNRC6C, TRAC, TRAV19, TRAV29DV5, TRAV8-4, TRBC1, TRBV12-3, TRBV7-9, TUSC3, UBA52, UBB, UBC, VCP, WDR5, WWTR1, YAP1, YWHAG